Entner-Doudoroff pathway: steps and enzymes across species

Class: Carbohydrate metabolism. Curated in 7 organisms.

Members:
- Phosphogluconate dehydratase (EC 4.2.1.12), 7 proteins: 6-phospho-D-gluconate = 2-dehydro-3-deoxy-6-phospho-D-gluconate + H2O
